Curated chemical-gene interactions, Comparative Toxicogenomics Database
Organism: Xenopus laevis

Interactions in context:
- the compound inhibits the reaction [Cadmium Chloride results in increased expression of HSP30 mRNA] (PMID 18675372)
- the compound inhibits the reaction [Cadmium Chloride results in increased expression of HSP30 protein] (PMID 18675372)
- the compound inhibits the reaction [herbimycin results in increased expression of HSP30 mRNA] (PMID 18675372)
- the compound inhibits the reaction [herbimycin results in increased expression of HSP30 protein] (PMID 18675372)
- the compound inhibits the reaction [sodium arsenite results in increased expression of HSP30 mRNA] (PMID 18675372)
- the compound inhibits the reaction [sodium arsenite results in increased expression of HSP30 protein] (PMID 18675372)
- the compound inhibits the reaction [Cadmium Chloride results in increased expression of HSP70 protein] (PMID 18675372)
- the compound inhibits the reaction [herbimycin results in increased expression of HSP70 protein] (PMID 18675372)
- the compound inhibits the reaction [sodium arsenite results in increased expression of HSP70 protein] (PMID 18675372)

Compound: KNK 437 (MeSH C410027)
